Subunit: PBRM1
Organism: Homo sapiens

Complexes listed under this subunit:
1. PBRM1 x2 [PDB; PDB:3g0j, PDB:4y03, PDB:3ljw, PDB:5ii2, PDB:6zn6, PDB:5hrx, PDB:5fh7, PDB:5iid]